S-adenosyl-L-methionine biosynthesis in Xylella fastidiosa (strain 9a5c)

Class: Amino-acid biosynthesis

Sub-pathway: S-adenosyl-L-methionine from L-methionine
Step 1 of 1: S-adenosylmethionine synthase, gene metK (XF_0392), UniProt Q9PGB0, EC 2.5.1.6
  L-methionine + ATP + H2O = S-adenosyl-L-methionine + phosphate + diphosphate [RHEA:21080]
  Cofactors: Mg(2+), K(+)
  Location: Cytoplasm
  Evidence for the pathway: by sequence model
